Curated chemical-gene interactions, Comparative Toxicogenomics Database
Organism: Mus musculus

Effects on cell and tissue processes:
- the compound promotes the reaction [INS protein results in increased establishment of protein localization to plasma membrane], in 3T3-L1 Cells (PMID 30591588)
- the compound promotes the reaction [[INS protein results in increased establishment of protein localization to plasma membrane] which affects the localization of SLC2A4 protein], in 3T3-L1 Cells (PMID 30591588)

Compound: Strophanthidin (MeSH D013327)
